# ABSCISIC_ACID_GLUCOSE_ESTER_BIOSYNTHESIS

Organism: Arabidopsis thaliana
Source: PlantGSEA

abscisic acid glucose ester biosynthesis

Genes (27):
AT2G22590, AT2G23210, AT2G29710, AT2G30150, AT3G02100, AT3G21790, AT4G15260, AT4G15270, AT5G49690, HYR1, IAGLU, UGT71B5, UGT71B6, UGT71B8, UGT71C1, UGT71C2, UGT71C3, UGT71C4, UGT71C5, UGT71D1, UGT73B1, UGT73B2, UGT74D1, UGT75B1, UGT75B2,
UGT84B1, UGT84B2

Collection: other
